MNXR183870: jasmonoyl-L-amino acid 12-hydroxylase

Reaction: Reduced flavin + O2 + (+)-7-epi-jasmonoyl-L-phenylalanine = Flavin + (+)-7-epi-12-hydroxyjasmonoyl-L-phenylalanine + H2O
Not balanced or not checked.
EC numbers: 1.14.14.48 (jasmonoyl-L-amino acid 12-hydroxylase)

The same reaction in each source database:
- ModelSEED rxn41124: O2 + Reduced flavin + (+)-7-epi-jasmonoyl-L-phenylalanine = H2O + H+ + Flavin + (+)-7-epi-12-hydroxyjasmonoyl-L-phenylalanine
